# DNAJB2-HSPA8-PSMA3 complex

Organism: Homo sapiens
Source: CORUM
Purification: coimmunoprecipitation
Reference: PMID 15936278

Subunits (3):
- DNAJB2 (DnaJ heat shock protein family (Hsp40) member B2): DnaJ homolog subfamily B member 2
- PSMA3 (proteasome 20S subunit alpha 3): Proteasome subunit alpha type-3
- HSPA8 (heat shock protein family A (Hsp70) member 8): Heat shock cognate 71 kDa protein

Functions: ubiquitin-dependent protein catabolic process; protein targeting; intracellular protein transport; protein transport; proteasome-mediated ubiquitin-dependent protein catabolic process
